Regulated entity: IRF1
Type: protein
Organism: Homo sapiens
Identifier: P10914
Protein name: Interferon regulatory factor 1

Curated causal relations that act on it:
- SP2 (Transcription factor Sp2) up-regulates the activity of IRF1 by binding.
  Evidence (PMID 19482358; Homo sapiens, HaCaT cell): Sp2 could be also able to interact with IRF-1 and this interaction is also observed on DNA indicating that by this way Sp2 is able to modulate IRF-1 transcriptional activity.
- IKBKE (Inhibitor of nuclear factor kappa-B kinase subunit epsilon) down-regulates the activity of IRF1 by phosphorylation at Ser221 (VSPMPSTsEATTDED), Ser219 (FQVSPMPsTSEATTD), Ser215 (DLYNFQVsPMPSTSE).
  Evidence (PMID 24396068; Homo sapiens, HEK-293 cell): We demonstrated that IKK-ε phosphorylated the transcription factor IFN regulatory factor 1 (IRF-1) at amino acid (aa) 215/219/221 in primary CD4(+) T cells and blocked its transcriptional activity.
- MDM2 (E3 ubiquitin-protein ligase Mdm2) down-regulates the quantity of IRF1 by ubiquitination.
  Evidence (PMID 27795392; Homo sapiens): HIV-1 Tat Recruits HDM2 E3 Ligase To Target IRF-1 for Ubiquitination and Proteasomal Degradation. IRF-1 ubiquitination by HDM2 is specifically increased during HIV-1 infection in the presence of increasing amounts of Tat and is mediated by the formation of a trimeric complex between Tat, IRF-1, and HDM2, as demonstrated by coimmunoprecipitation analysis (XREF_FIG).